PDA1, pyruvate dehydrogenase (acetyl-transferring) subunit E1 alpha (Saccharomyces cerevisiae S288c)
============================================================

Lipid-related gene in the LIPID MAPS Proteome Database (LMP006945). Gene ID 856925. UniProt P16387.

Synonyms: -
Alternate names: pyruvate dehydrogenase (acetyl-transferring) subunit E1 alpha
EC Number: 1.2.4.1
Catalytic Activity: Pyruvate + [dihydrolipoyllysine-residue acetyltransferase] lipoyllysine = [dihydrolipoyllysine-residue acetyltransferase] S-acetyldihydrolipoyllysine + CO(2).
Cofactor: Name=thiamine diphosphate; Xref=ChEBI:CHEBI:58937;
Enzyme Regulation: E1 activity is regulated by phosphorylation (inactivation) and dephosphorylation (activation) of the alpha subunit.
Function: The pyruvate dehydrogenase complex catalyzes the overall conversion of pyruvate to acetyl-CoA and CO(2).
Ptm: Phosphorylated at Ser-313 by pyruvate dehydrogenase kinases PKP1 (PDK1) and PKP2 (PDK2), and dephosphorylated by pyruvate dehydrogenase phosphatases PTC5 and PTC6. {ECO:0000269 PubMed:15665377, ECO:0000269 PubMed:17330950, ECO:0000269 PubMed:17761666, ECO:0000269 PubMed:18180296, ECO:0000269 PubMed:18407956, ECO:0000269 PubMed:19779198}.
Subcellular Location: Mitochondrion matrix.
Subunit: Pyruvate dehydrogenase (E1) is a tetramer of 2 alpha and 2 beta subunits. Eukaryotic pyruvate dehydrogenase (PDH) complexes are organized as a core consisting of the oligomeric dihydrolipoamide acetyl-transferase (E2), around which are arranged multiple copies of pyruvate dehydrogenase (E1), dihydrolipoamide dehydrogenase (E3) and protein X (E3BP) bound by non-covalent bonds.
KEGG pathways: Carbon metabolism; Citrate cycle (TCA cycle); Glycolysis / Gluconeogenesis
GO function: pyruvate dehydrogenase (acetyl-transferring) activity (IMP)
GO process: acetyl-CoA biosynthetic process from pyruvate (IDA); glycolytic process (IEA); pseudohyphal growth (IMP)
GO component: mitochondrial nucleoid (IDA); mitochondrial pyruvate dehydrogenase complex (IDA); mitochondrion (IDA)
Domains: Dehydrogenase, E1 component; Pyruvate dehydrogenase (acetyl-transferring) E1 component, alpha subunit, subgroup y; Thiamin diphosphate-binding fold